Pathway figure: Macrophage infiltration in adipose tissues, oxidative stress and IR
Paper: The vicious circle between oxidative stress and inflammation in atherosclerosis. Maarten Hulsmans, et al. J Cell Mol Med. 2010 Jan-Feb;14(1-2):70-78. PMC3837590, F3
Automatic matches of the figure's words to Homo sapiens gene names (unchecked): CCR2, IL1B, GAS6, LPL

Caption: Macrophage infiltration in adipose tissues, oxidative stress and IR. Circulating monocytes adhere to activated endothelial cells. Activated CD8+ T cells and chemokines induce monocyte migration into adipose tissues where they differentiate into macrophages. Interaction of saturated fatty acids with TLRs leads to secretion of inflammatory cytokines/chemokines (IL-6 and TNF-α). Together with the adipocytokines leptin and resistin, they impair c-jun N-terminal kinase and NF-κB signalling, resulting in IR and reduced adiponectin (Acrp-30) secretion, and thereby loss of adipocyte maturation. Together they also induce adipocyte proliferation. Infiltration of inflammatory cells is associated with ROS and ox-LDL production, endothelial cell apoptosis, impaired LXR and VEGF signalling, and decreased blood flow leading to hypoxia and increased oxidative stress. Ox-LDL can further induce adipose tissue hyperplasia, and by inducing lipoprotein lipase it enhances lipid accumulation resulting in adipose tissue hypertrophy. The latter is also facilitated by MMPs secreted by macrophages. Hypoxia and increased oxidative stress induces apoptosis of adipocytes. Increased apoptosis also results from reduced Acrp-30 secretion and growth arrest specific 6 mediated survival pathway. Apoptotic adipocytes attract macrophages which normally remove apoptotic adipocytes. However, ox-LDL impairs phagocytosis of dead adipocytes by inhibiting resolvin E1 and protectin D1 production.
